Fenbufen (JP18/USAN/INN)
KEGG drug D01344

Properties
Formula: C16H14O3
Exact mass: 254.0943
Mol weight: 254.28

Efficacy
Anti-inflammatory, COX inhibitor

Targets
PTGS1 (COX1)
PTGS2 (COX2)

Pathways of the targets
Arachidonic acid metabolism (hsa00590)

Class
Anti-inflammatory
DG01504  Nonsteroidal anti-inflammatory drug (NSAID)
DG01906  Anti-inflammatory drug, acetic acid derivatives
DG01898  Anti-inflammatory drug, phenylacetic acid derivative
DG01908  Anti-inflammatory drug, propionic acid derivative

Classification
Anatomical Therapeutic Chemical (ATC) classification > M MUSCULO-SKELETAL SYSTEM > M01 ANTIINFLAMMATORY AND ANTIRHEUMATIC PRODUCTS > M01A ANTIINFLAMMATORY AND ANTIRHEUMATIC PRODUCTS, NON-STEROIDS > M01AE Propionic acid derivatives > M01AE05 Fenbufen
Drug groups > Anti-inflammatory > DG01504  Nonsteroidal anti-inflammatory drug (NSAID) > DG01906  Anti-inflammatory drug, acetic acid derivatives > DG01898  Anti-inflammatory drug, phenylacetic acid derivative
Drug groups > Anti-inflammatory > DG01504  Nonsteroidal anti-inflammatory drug (NSAID) > DG01908  Anti-inflammatory drug, propionic acid derivative
Target-based classification of drugs > Enzymes > Oxidoreductases (EC1) > Prostaglandin synthase > PTGS1 (COX1)
Target-based classification of drugs > Enzymes > Oxidoreductases (EC1) > Prostaglandin synthase > PTGS2 (COX2)
Drugs listed in the Japanese Pharmacopoeia > Chemicals

Comment
Propionic acid derivative
ATC code: M01AE05

Cross-references
CAS: 36330-85-5
PubChem: 7848407
LigandBox: D01344
NIKKAJI: J3.182H
